PAK6 (p21 protein (Cdc42/Rac)-activated kinase 6)
Signalling relations curated in SPIKE. Organism: Homo sapiens.

- Member of: PAK (family)
- Downstream: PAK6 inhibits (-) AR by phosphorylation [Schrantz 2004, PMID 14573606]
- Interacts with: CDC42 (IP) [PMID 16189514]; AR (IP) [PMID 11278661, 16713569]; YWHAQ (Y2H) [PMID 17145710, 17353931]